EC 2.3.3.6: 2-ethylmalate synthase (BRENDA)
Reaction: acetyl-CoA + H2O + 2-oxobutanoate = (R)-2-ethylmalate + CoA
Class: Transferases > Acyltransferases > Acyl groups converted into alkyl groups on transfer
Synonyms: (R)-2-ethylmalate 2-oxobutanoyl-lyase (CoA-acetylating), 2-ethylmalate-3-hydroxybutanedioate synthase, 4.1.3.33, propylmalate synthase, propylmalic synthase
KEGG pathways: Pyruvate metabolism

Strassman, M.; Ceci, L.N. A study of acetyl-CoA condensation with alpha-keto acids (1967), Arch. Biochem. Biophys., 119, 420-428.
Organisms: Saccharomyces cerevisiae
Reaction and mechanism: acetyl-CoA + H2O + 2-oxobutanoate = (R)-2-ethylmalate + CoA (also acts on (R)-2-(n-propyl)-malate)
Substrates and products: acetyl-CoA + H2O + 2-ketovalerate -> (R)-2-(n-propyl)-malate + CoA; acetyl-CoA + H2O + 2-oxobutanoate -> (R)-2-ethylmalate + CoA
Activators (+): (NH4)2SO4 (maximum of activity: about 45% (NH4)2SO4 and decrease in activity at higher concentrations)
Inhibitors (-): cysteine; Mg2+
Thermal stability: heating in boiling water for 1 min results in a total loss of activity

Rabin, R.; Salomon, I.I.; Bleiweis, A.S.; Carlin, J.; Ajl, S.J. Metabolism of ethylmalic acids by Pseudomonas aeruginosa (1968), Biochem. J., 7, 377-389.
Organisms: Pseudomonas aeruginosa
Substrates and products: acetyl-CoA + H2O + 2-ketoisovalerate -> ?; acetyl-CoA + H2O + 2-ketovalerate -> (R)-2-(n-propyl)-malate + CoA; acetyl-CoA + H2O + 2-oxobutanoate => (R)-2-ethylmalate + CoA; acetyl-CoA + H2O + pyruvate -> ?; not: 2-ketocaproate and 2-ketoisocaproate
Metals and ions: Mg2+ (in the absence of Mg2+ product is formed to an extent of 64% in the complete reaction)
Inhibitors (-): D-leucine (weak); L-isoleucine (weak); L-leucine (50% inhibition)
pH optimum: 6.5
pH range: product formation doubled between pH 6.0 and 6.5, but there is a broud shoulder of activity between pH 6.5 and 7.5